Candidate Homo sapiens genes, from OCR of the figure and alias matching: MTCO2P12, ESCO2, HMGB1, HMGB1P5

Caption: Diagram summarizing steps in the metabolic engineering of E. coli for β-carotene production in this work
Paper: Combinatory optimization of chromosomal integrated mevalonate pathway for β-carotene production in Escherichia coli. Lijun Ye, et al. Microb Cell Fact. 2016;15:202. PMC5134235, F5
Pathway figure: Diagram summarizing steps in the metabolic engineering of E
